Relations of Homo sapiens SPDL1 in Comparative Toxicogenomics Database, through Pathway Commons
This database curates links between chemicals and genes. Its gene-to-gene pairs are inferred by rule, often only because both genes are linked to the same chemical, so the cited papers may not show a direct effect.

SPDL1 controls expression of ABCC2 [PMID 24391030].
SPDL1 has its expression controlled by TGFB1 [PMID 30165855].
SPDL1 is affected by (+)-catechin [PMID 24763279]; 17beta-estradiol [PMID 19167446, 30165855]; 2-methylcholine [PMID 21179406]; Enterolactone [PMID 19167446]; FR900359 [PMID 37730182]; Lactic Acid [PMID 30851411]; Resveratrol [PMID 19167446]; aflatoxin B1 [PMID 20106945]; all-trans-retinoic acid [PMID 33167477]; atrazine [PMID 22378314]; azathioprine [PMID 22623647]; benzo[a]pyrene [PMID 22316170, 27901495]; bisphenol A [PMID 25181051, 27685785, 29275510, 33670352]; cadmium atom [PMID 35301059]; calcitriol [PMID 21592394]; cisplatin [PMID 27392435]; cobalt dichloride [PMID 19320972]; copper(II) sulfate [PMID 19549813]; coumestrol [PMID 19167446]; cyclosporin A [PMID 20106945, 21632981, 25562108]; dicrotophos [PMID 28302478]; disodium selenite [PMID 18175754]; doxorubicin [PMID 29803840]; hydrogen peroxide [PMID 23410634]; ivermectin [PMID 32959892].
SPDL1 is affected by leflunomide [PMID 28988120]; lucanthone [PMID 21148553]; menadione [PMID 23410634]; methylmercury chloride [PMID 28001369]; methylparaben [PMID 31745603]; piroxicam [PMID 21858171]; sodium arsenite [PMID 29301061]; sunitinib [PMID 31533062]; temozolomide [PMID 31758290]; tert-butyl hydroperoxide [PMID 23410634]; testosterone [PMID 21592394]; tetrahydropalmatine [PMID 20109541]; valproic acid [PMID 25064622, 25979313, 29154799].